# Rv3377c (Type B diterpene cyclase, O50406), Mycobacterium tuberculosis H37Rv

Lipid metabolism enzyme curated in SwissLipids (SLP:000001170). Curated reactions: 1.

1. geranylgeranyl diphosphate => tuberculosinyl diphosphate (RHEA:25622)